AASDHPPT (Homo sapiens): relations recorded in Comparative Toxicogenomics Database
Pathway Commons computed the links between genes from records about chemicals. Many just mean that two genes share a chemical or a treatment in the cited papers.

AASDHPPT has its state changed by AQP7 [PMID 11972053, 32406909]; AQP9 [PMID 11972053, 19341753, 32406909]; AS3MT [PMID 28537708, 32406909]; CTSL [PMID 23968587, 32406909]; GSTO1 [PMID 16930657, 32406909]; OGA; PNP [PMID 12928150, 19248796, 32406909]; SLCO1B1 [PMID 16479312, 32406909].
AASDHPPT is affected by 2-methylcholine [PMID 21179406]; CGP 52608 [PMID 28238834]; Zinc deficiency [PMID 22171008]; aflatoxin M1 [PMID 30928695]; all-trans-retinoic acid [PMID 23724009]; aristolochic acid A [PMID 33212167]; arsenite(3-) [PMID 32406909]; benzo[a]pyrene diol epoxide I [PMID 19150397]; cadmium atom [PMID 35301059]; copper(II) chloride [PMID 17211630]; dicrotophos [PMID 28302478]; enzyme inhibitor [PMID 23301498]; ivermectin [PMID 32959892]; paracetamol [PMID 21420995]; rotenone [PMID 33512557]; temozolomide [PMID 31758290]; torcetrapib [PMID 23228038]; uranium atom [PMID 15672453]; valproic acid [PMID 29154799]; vorinostat [PMID 27188386].
AASDHPPT is in a complex with G3BP1; RORA.